nitrosonium ion
Homo sapiens, Comparative Toxicogenomics Database, MeSH C504137

Interactions in context:
- [Nitroprusside results in increased abundance of nitrosonium ion] which results in increased expression of HMOX1 mRNA (PMID 12393473)
- [Nitroprusside results in increased abundance of nitrosonium ion] which results in decreased expression of HNRNPDL mRNA (PMID 12393473)
- [Nitroprusside results in increased abundance of nitrosonium ion] which results in decreased expression of HSPA1L mRNA (PMID 12393473)
- [Nitroprusside results in increased abundance of nitrosonium ion] which results in increased expression of MT2A mRNA (PMID 12393473)
- [Nitroprusside results in increased abundance of nitrosonium ion] which results in increased expression of PRNP mRNA (PMID 12393473)
- [Nitroprusside results in increased abundance of nitrosonium ion] which results in decreased expression of SLC11A2 mRNA (PMID 12393473)
- [Nitroprusside results in increased abundance of nitrosonium ion] which results in decreased expression of TFRC mRNA (PMID 12393473)
